Caption: The landscape of synergic epigenetic interactions with P13K/Akt/mTOR signaling pathway in PD development. P13K/Akt/mTOR signaling pathway is activated due to overexpression of lncRNA UCA 1 and miR-181b, which leads to ROS production and other inflammatory responses. Similarly, CDR1-AS sponge with miR-7 and increases mTOR signaling. Moreover, lower expression of PGC-1α also regulated the inflammatory phenotype of microglia and enhanced P13K/Akt/mTOR pathway signaling. Activated P13K/Akt/mTOR signaling pathway enhances NF-κβ activity that further releases pro-inflammatory cytokines along with iNOS and COX-2. Altogether, these epigenetic mechanisms interact with each other and with P13K/Akt/mTOR signaling pathways to induce neuroinflammation in PD development. Note: ↓ shows downregulated expression, and ↑ shows an upregulated expression.
Paper: Epigenetic Regulation of Neuroinflammation in Parkinson’s Disease. Madiha Rasheed, et al. Int J Mol Sci. 2021 May;22(9):4956. PMC8125491, F4
Pathway figure: Epigenetic Regulation of Neuroinflammation in Parkinson’s Disease
